erdosteine
Rattus norvegicus, Comparative Toxicogenomics Database, MeSH C048498

Erdosteine results in increased activity of protein:
- Cat (PMID 12518339)

Interactions in context:
- erdosteine inhibits the reaction [Doxorubicin results in increased activity of ADA protein] (PMID 12965118)
- erdosteine inhibits the reaction [Isoproterenol results in increased expression of BAX protein] (PMID 33210414)
- [erdosteine co-treated with Isoproterenol] affects the expression of BCL2 protein (PMID 33210414)
- [erdosteine co-treated with Isoproterenol] affects the expression of CASP3 protein (PMID 33210414)
- erdosteine inhibits the reaction [Acetaminophen results in decreased expression of CAT protein] (PMID 16532256)
- erdosteine inhibits the reaction [Isoproterenol results in decreased activity of CAT protein] (PMID 33210414)
- [erdosteine co-treated with Isoproterenol] results in increased expression of HMOX1 protein (PMID 33210414)
- erdosteine inhibits the reaction [Isoproterenol results in increased expression of IL6 protein] (PMID 33210414)
- erdosteine inhibits the reaction [Isoproterenol results in increased expression of and results in increased phosphorylation of MAPK1 protein] (PMID 33210414)
- erdosteine inhibits the reaction [Isoproterenol results in increased expression of and results in increased phosphorylation of MAPK3 protein] (PMID 33210414)
- erdosteine inhibits the reaction [Nicotine results in increased activity of MPO protein] (PMID 17216608)
- [erdosteine co-treated with Isoproterenol] results in increased expression of NFE2L2 protein (PMID 33210414)
- erdosteine affects the reaction [Isoproterenol results in increased expression of PARP1 protein] (PMID 33210414)
- erdosteine inhibits the reaction [Isoproterenol results in increased expression of TNF protein] (PMID 33210414)
- erdosteine inhibits the reaction [Nicotine results in increased expression of TNF protein] (PMID 17216608)
- erdosteine inhibits the reaction [Doxorubicin results in increased activity of XDH protein] (PMID 12965118)

Effects on cell and tissue processes:
- erdosteine inhibits the reaction [Isoproterenol results in increased apoptotic process], in Heart (PMID 33210414)
- erdosteine inhibits the reaction [Nicotine results in increased apoptotic process], in Myocytes, Cardiac (PMID 17216608)
- erdosteine inhibits the reaction [[Isoproterenol affects glutathione metabolic process] which results in decreased abundance of Glutathione], in Heart (PMID 33210414)
- erdosteine inhibits the reaction [Isoproterenol results in increased inflammatory response], in Heart (PMID 33210414)
- erdosteine inhibits the reaction [[Isoproterenol affects lipid catabolic process] which results in increased abundance of Malondialdehyde], in Heart (PMID 33210414)
- erdosteine inhibits the reaction [Isoproterenol results in increased necrotic cell death], in Heart (PMID 33210414)
- erdosteine affects the reaction [Isoproterenol affects regulation of systemic arterial blood pressure], in Cardiovascular System (PMID 33210414)
- erdosteine inhibits the reaction [Isoproterenol results in decreased superoxide dismutase activity], in Heart (PMID 33210414)
